One subsystem of OptFlux repository model iTZ479, a genome-scale metabolic model of Thermotoga maritima MSB8: 2 reactions and 1 gene.

1. Deoxyribokinase reversible
   ATP + Deoxyribose <=> 2-Deoxy-D-ribose 5-phosphate + ADP + H+  (cytoplasm)
   Genes: TM_0960

2. ribokinase reversible
   ATP + D-Ribose <=> ADP + H+ + alpha-D-Ribose 5-phosphate  (cytoplasm)
   Genes: TM_0960

Subsystem: Ribose Metabolism